Tricarboxylic acid cycle in Shewanella sp. (strain MR-7)

Class: Carbohydrate metabolism

Sub-pathway: succinate from succinyl-CoA (ligase route)
Step 1 of 1: Succinate--CoA ligase [ADP-forming] subunit beta, gene sucC (Shewmr7_1712), UniProt Q0HW00, EC 6.2.1.5
  succinyl-CoA + ADP + phosphate => succinate + ATP + CoA [RHEA:17661]
  succinyl-CoA + GDP + phosphate => GTP + succinate + CoA [RHEA:22120]
  Cofactors: Mg(2+)
  Function: Succinyl-CoA synthetase functions in the citric acid cycle (TCA), coupling the hydrolysis of succinyl-CoA to the synthesis of either ATP or GTP and thus represents the only step of substrate-level phosphorylation in the TCA. The beta subunit provides nucleotide specificity of the enzyme and binds the substrate succinate, while the binding sites for coenzyme A and phosphate are found in the alpha subunit.
  Evidence for the pathway: by sequence model
